Reaction: 1-Acyl-sn-glycero-3-phosphoglycerol octadecanoyl (MNXM147676) + octadecanoate (MNXM236) = Phosphatidylglycerol dioctadecanoyl (MNXM737494) + H2O (WATER)
Not balanced or not checked.
Compounds:
- 1-Acyl-sn-glycero-3-phosphoglycerol octadecanoyl (MNXM147676; seedM:cpd15323)
- octadecanoate (MNXM236; chebi:25629), C18H35O2, charge -1, SMILES CCCCCCCCCCCCCCCCCC(=O)[O-]
- Phosphatidylglycerol dioctadecanoyl (MNXM737494; seedM:cpd15540)
- H2O (WATER; mnx:WATER), H2O, charge 0, SMILES [H]O[H]

The same reaction in each source database:
- ModelSEED: H2O + Phosphatidylglycerol dioctadecanoyl = H+ + ocdca + 1-Acyl-sn-glycero-3-phosphoglycerol octadecanoyl

Names: Phospholipase A2 (phosphatidylglycerol, n-C18:0) (periplasm); PLIPA2G180pp; Phospholipase A2 (phosphatidylglycerol, n-C18:0); phospholipase A2
EC numbers: 3.1.1.4 (phospholipase A2)
Source identifiers: ModelSEED rxn09163
MetaNetX MNXR135977
